Pyridostigmine Bromide
Sus scrofa, Comparative Toxicogenomics Database, MeSH D011729

Pyridostigmine Bromide results in decreased activity of protein:
- ACHE (PMID 21414391)

Interactions in context:
- Pyridostigmine Bromide inhibits the reaction [Soman results in decreased activity of ACHE protein] (PMID 21414391)
